Type: chemical
Organism: Homo sapiens

Targets:
- [this chemical] down-regulates Calcineurin (complex) by chemical inhibition. PMID 15276472
- [this chemical] down-regulates PP2B (protein family) by chemical inhibition. PMID 15276472
- [this chemical] down-regulates PPP3CA by chemical inhibition. PMID 15276472
- [this chemical] down-regulates PPP3CB by chemical inhibition. PMID 15276472
- [this chemical] down-regulates PPP3CC by chemical inhibition. PMID 15276472

Regulator: tacrolimus (anhydrous)
Identifier: CHEBI:61049